MNXR196448: thiophene-2-carboxyl-CoA hydroxylase

Reaction: 5-Hydroxythiophene-2-carbonyl-CoA + Acceptor + H2O = a reduced two electron carrier + thiophene-2-carbonyl-CoA + O2
Not balanced or not checked.
Compounds:
- 5-Hydroxythiophene-2-carbonyl-CoA (MNXM1369508; seedM:cpd04551), C26H34N7O18P3S2, charge -4, SMILES CC(C)(COP(=O)([O-])OP(=O)([O-])OC[C@H]1O[C@@H](N2C=NC3=C(N)N=CN=C32)[C@H](O)[C@@H]1OP(=O)([O-])[O-])[C@@H](O)C(=O)NCCC(=O)NCCSC(=O)C1=CCC(=O)S1
- Acceptor (MNXM8975; keggC:C00028)
- H2O (WATER; mnx:WATER), H2O, charge 0, SMILES [H]O[H]
- a reduced two electron carrier (MNXM36; metacycM:Donor-H2), H4*, charge 0, SMILES [H][*]([H])([H])[H]
- thiophene-2-carbonyl-CoA (MNXM4846; chebi:57395), C26H34N7O17P3S2, charge -4, SMILES CC(C)(COP(=O)([O-])OP(=O)([O-])OC[C@H]1O[C@@H](N2C=NC3=C2N=CN=C3N)[C@H](O)[C@@H]1OP(=O)([O-])[O-])[C@@H](O)C(=O)NCCC(=O)NCCSC(=O)C1=CC=CS1
- O2 (MNXM735438; chebi:15379), O2, charge 0, SMILES O=O
EC numbers: 1.14.99.35 (thiophene-2-carbonyl-CoA monooxygenase)

The same reaction in each source database:
- ModelSEED rxn17142 (thiophene-2-carboxyl-CoA hydroxylase; 1.14.99.35-RXN.c; thiophene-2-carbonyl-CoA monooxygenase; thiophene-2-carbonyl-CoA, hydrogen-donor:oxygen oxidoreductase; thiophene-2-carboxyl-CoA dehydrogenase; thiophene-2-carboxyl-CoA monooxygenase): O2 + Thiophene-2-carbonyl-CoA + Donor-H2 = H2O + H+ + 5-Hydroxythiophene-2-carbonyl-CoA + Acceptor
